starch degradation locus of Bacteroides thetaiotaomicron (PUL0204)

Experimentally studied polysaccharide utilization locus (dbCAN-PUL).
Substrate: starch
Direction: degradation
Organism: Bacteroides thetaiotaomicron
Genome: NC_004663.1, 4800873-4814851
Loci: BT_3698-BT_3704
Evidence: qPCR, thin layer chromatography, substrate binding assay
PMID: 25841008+18996345
CAZyme families: GH13_36,GH13_46,GH97
Paper: Differential Metabolism of Exopolysaccharides from Probiotic Lactobacilli by the Human Gut Symbiont Bacteroides thetaiotaomicron. 25841008, Appl Environ Microbiol. 2015 Jun 15;81(12):3973-83. doi: 10.1128/AEM.00149-15. Epub 2015 Apr 3.

Probiotic microorganisms are ingested as food or supplements and impart positive health benefits to consumers. Previous studies have indicated that probiotics transiently reside in the gastrointestinal tract and, in addition to modulating commensal species diversity, increase the expression of genes for carbohydrate metabolism in resident commensal bacterial species. In this study, it is demonstrated that the human gut commensal species Bacteroides thetaiotaomicron efficiently metabolizes fructan exopolysaccharide (EPS) synthesized by probiotic Lactobacillus reuteri strain 121 while only partially degrading reuteran and isomalto/malto-polysaccharide (IMMP) alpha-glucan EPS polymers. B. thetaiotaomicron metabolized these EPS molecules via the activation of enzymes and transport systems encoded by dedicated polysaccharide utilization loci specific for beta-fructans and alpha-glucans. Reduced metabolism of reuteran and IMMP alpha-glucan EPS molecules may be due to reduced substrate binding by components of the starch utilization system (sus). This study reveals that microbial EPS substrates activate genes for carbohydrate metabolism in B. thetaiotaomicron and suggests that microbially derived carbohydrates provide a carbohydrate-rich reservoir for B. thetaiotaomicron nutrient acquisition in the gastrointestinal tract.

Genes in order:

BT_RS18645, 1-2079 (-): CAZyme, GH13_36
BT_RS18650, 2189-3646 (-): DUF5115 domain-containing protein
BT_RS18655, 3672-4835 (-): SusF/SusE family outer membrane protein
BT_RS18660 (susD), 4870-6525 (-): transporter, TC 8.A.46.1.1
BT_RS18665, 6547-9558 (-): transporter, TC 1.B.14.6.1
BT_RS18670, 9713-11929 (-): CAZyme, GH97
BT_RS18675, 12126-13979 (-): CAZyme, GH13_46